PC: innate immunity interactions
Curated in InnateDB. Organism: Homo sapiens.

ADRB2 physically associates with PC (physical association). coimmunoprecipitation, epithelial cell, embryonic kidney cell line, PMID 23798571